Methylcholanthrene (part 2 of 2)
Homo sapiens, Comparative Toxicogenomics Database, MeSH D008748

- Methylcholanthrene promotes the reaction [AHR protein binds to RBMS2 promoter] (PMID 20348232)
- Methylcholanthrene promotes the reaction [AHR protein binds to RBSN promoter] (PMID 20348232)
- Methylcholanthrene promotes the reaction [AHR protein binds to RERG promoter] (PMID 20348232)
- Methylcholanthrene promotes the reaction [AHR protein binds to RFFL promoter] (PMID 20348232)
- Methylcholanthrene promotes the reaction [AHR protein binds to RGPD5 promoter] (PMID 20348232)
- Methylcholanthrene promotes the reaction [AHR protein binds to RGPD6 promoter] (PMID 20348232)
- Methylcholanthrene promotes the reaction [AHR protein binds to RGS3 promoter] (PMID 20348232)
- Methylcholanthrene promotes the reaction [AHR protein binds to RHOBTB1 promoter] (PMID 20348232)
- Methylcholanthrene promotes the reaction [AHR protein binds to RHOH promoter] (PMID 20348232)
- Methylcholanthrene promotes the reaction [AHR protein binds to RPL11 promoter] (PMID 20348232)
- Methylcholanthrene promotes the reaction [AHR protein binds to RTN3 promoter] (PMID 20348232)
- Methylcholanthrene promotes the reaction [AHR protein binds to RYR3 promoter] (PMID 20348232)
- Methylcholanthrene promotes the reaction [AHR protein binds to S100P promoter] (PMID 20348232)
- Methylcholanthrene promotes the reaction [AHR protein binds to SAMD12 promoter] (PMID 20348232)
- Methylcholanthrene promotes the reaction [AHR protein binds to SCN3B promoter] (PMID 20348232)
- Methylcholanthrene promotes the reaction [AHR protein binds to SIK3 promoter] (PMID 20348232)
- Methylcholanthrene promotes the reaction [AHR protein binds to SLC16A6 promoter] (PMID 20348232)
- Methylcholanthrene promotes the reaction [AHR protein binds to SLC22A23 promoter] (PMID 20348232)
- Methylcholanthrene promotes the reaction [AHR protein binds to SLC44A1 promoter] (PMID 20348232)
- Methylcholanthrene promotes the reaction [AHR protein binds to SLU7 promoter] (PMID 20348232)
- Methylcholanthrene promotes the reaction [AHR protein binds to SMAP2 promoter] (PMID 20348232)
- Methylcholanthrene promotes the reaction [AHR protein binds to SMARCE1 promoter] (PMID 20348232)
- Methylcholanthrene promotes the reaction [AHR protein binds to SNAPIN promoter] (PMID 20348232)
- Methylcholanthrene promotes the reaction [AHR protein binds to SOCS7 promoter] (PMID 20348232)
- Methylcholanthrene promotes the reaction [AHR protein binds to SORL1 promoter] (PMID 20348232)
- Methylcholanthrene promotes the reaction [AHR protein binds to SOS1 promoter] (PMID 20348232)
- Methylcholanthrene promotes the reaction [AHR protein binds to SPON2 promoter] (PMID 20348232)
- Methylcholanthrene promotes the reaction [AHR protein binds to SPRED1 promoter] (PMID 20348232)
- Methylcholanthrene promotes the reaction [AHR protein binds to SPTLC2 promoter] (PMID 20348232)
- Methylcholanthrene promotes the reaction [AHR protein binds to SS18 promoter] (PMID 20348232)
- Methylcholanthrene promotes the reaction [AHR protein binds to STARD13 promoter] (PMID 20348232)
- Methylcholanthrene promotes the reaction [AHR protein binds to STAT5B promoter] (PMID 20348232)
- Methylcholanthrene promotes the reaction [AHR protein binds to SWSAP1 promoter] (PMID 20348232)
- Methylcholanthrene promotes the reaction [AHR protein binds to SYCP2 promoter] (PMID 20348232)
- Methylcholanthrene promotes the reaction [AHR protein binds to SYT12 promoter] (PMID 20348232)
- Methylcholanthrene promotes the reaction [AHR protein binds to TBL1XR1 promoter] (PMID 20348232)
- Methylcholanthrene promotes the reaction [AHR protein binds to TEAD4 promoter] (PMID 20348232)
- Methylcholanthrene promotes the reaction [AHR protein binds to THBS2 promoter] (PMID 20348232)
- Methylcholanthrene promotes the reaction [AHR protein binds to THEM5 promoter] (PMID 20348232)
- Methylcholanthrene promotes the reaction [AHR protein binds to TIPARP promoter] (PMID 20348232)
- Methylcholanthrene promotes the reaction [AHR protein binds to TMEM116 promoter] (PMID 20348232)
- Methylcholanthrene promotes the reaction [AHR protein binds to TMEM30A promoter] (PMID 20348232)
- Methylcholanthrene promotes the reaction [AHR protein binds to TMEM45B promoter] (PMID 20348232)
- Methylcholanthrene promotes the reaction [AHR protein binds to TMEM97 promoter] (PMID 20348232)
- Methylcholanthrene promotes the reaction [AHR protein binds to TMTC2 promoter] (PMID 20348232)
- Methylcholanthrene promotes the reaction [AHR protein binds to TNK2 promoter] (PMID 20348232)
- Methylcholanthrene promotes the reaction [AHR protein binds to TRERF1 promoter] (PMID 20348232)
- Methylcholanthrene promotes the reaction [AHR protein binds to TRIM39 promoter] (PMID 20348232)
- Methylcholanthrene promotes the reaction [AHR protein binds to TRIM55 promoter] (PMID 20348232)
- Methylcholanthrene promotes the reaction [AHR protein binds to TRIM72 promoter] (PMID 20348232)
- Methylcholanthrene promotes the reaction [AHR protein binds to TRPV4 promoter] (PMID 20348232)
- Methylcholanthrene promotes the reaction [AHR protein binds to TTC3 promoter] (PMID 20348232)
- Methylcholanthrene promotes the reaction [AHR protein binds to UBE2E1 promoter] (PMID 20348232)
- Methylcholanthrene promotes the reaction [AHR protein binds to UMODL1 promoter] (PMID 20348232)
- Methylcholanthrene promotes the reaction [AHR protein binds to VEZT promoter] (PMID 20348232)
- Methylcholanthrene promotes the reaction [AHR protein binds to VIPR1 promoter] (PMID 20348232)
- Methylcholanthrene promotes the reaction [AHR protein binds to VSTM1 promoter] (PMID 20348232)
- Methylcholanthrene promotes the reaction [AHR protein binds to VWCE promoter] (PMID 20348232)
- Methylcholanthrene promotes the reaction [AHR protein binds to WBP1L promoter] (PMID 20348232)
- Methylcholanthrene promotes the reaction [AHR protein binds to WDR26 promoter] (PMID 20348232)
- Methylcholanthrene promotes the reaction [AHR protein binds to WEE1 promoter] (PMID 20348232)
- Methylcholanthrene promotes the reaction [AHR protein binds to ZBTB4 promoter] (PMID 20348232)
- Methylcholanthrene promotes the reaction [AHR protein binds to ZCCHC2 promoter] (PMID 20348232)
- Methylcholanthrene promotes the reaction [AHR protein binds to ZMAT3 promoter] (PMID 20348232)
- Methylcholanthrene promotes the reaction [AHR protein binds to ZMIZ1 promoter] (PMID 20348232)
- Methylcholanthrene promotes the reaction [AHR protein binds to ZNF281 promoter] (PMID 20348232)
- Methylcholanthrene promotes the reaction [AHR protein binds to ZNF552 promoter] (PMID 20348232)
- Methylcholanthrene promotes the reaction [AHR protein binds to ZNF587 promoter] (PMID 20348232)
- Methylcholanthrene promotes the reaction [AHR protein binds to ZNF695 promoter] (PMID 20348232)
- Methylcholanthrene promotes the reaction [AHR protein binds to ZNF710 promoter] (PMID 20348232)
- Methylcholanthrene promotes the reaction [Nicardipine results in increased activity of AHR protein] (PMID 20067464)
- [Methylcholanthrene results in increased activity of AHR protein] which results in increased expression of CYP1A1 mRNA (PMID 14993811)
- [Methylcholanthrene results in increased activity of AHR protein] which results in increased expression of IL1B mRNA (PMID 14993811)
- Methylcholanthrene results in increased activity of and results in increased degradation of AHR protein (PMID 20348232)
- Nicardipine promotes the reaction [Methylcholanthrene results in increased activity of AHR protein] (PMID 20067464)
- omeprazole sulfide inhibits the reaction [Methylcholanthrene results in increased activity of AHR protein] (PMID 16109480)
- [Quercetin co-treated with Methylcholanthrene] affects the activity of AHR protein (PMID 19286049)
- Resveratrol inhibits the reaction [Methylcholanthrene results in increased activity of AHR protein] (PMID 16359657)
- Methylcholanthrene promotes the reaction [ARNT protein binds to CCNG2 promoter] (PMID 20348232)
- Methylcholanthrene promotes the reaction [ARNT protein binds to CYP1A1 promoter] (PMID 20348232)
- Methylcholanthrene promotes the reaction [ARNT protein binds to CYP1B1 promoter] (PMID 20348232)
- Methylcholanthrene promotes the reaction [ARNT protein binds to ESR1 promoter] (PMID 20348232)
- Methylcholanthrene promotes the reaction [ARNT protein binds to FOXN4 promoter] (PMID 20348232)
- Methylcholanthrene promotes the reaction [ARNT protein binds to SORL1 promoter] (PMID 20348232)
- Methylcholanthrene promotes the reaction [Methylcholanthrene results in increased expression of CCNG2 mRNA] (PMID 20348232)
- Acetylcysteine inhibits the reaction [Methylcholanthrene results in increased expression of CDKN1A protein] (PMID 18022818)
- CDKN1A protein results in increased susceptibility to Methylcholanthrene (PMID 18022818)
- Resveratrol inhibits the reaction [Methylcholanthrene results in increased expression of CDKN1A protein] (PMID 18022818)
- Acetylcysteine inhibits the reaction [Methylcholanthrene results in increased expression of CDKN1B protein] (PMID 18022818)
- CDKN1B protein results in increased susceptibility to Methylcholanthrene (PMID 18022818)
- Resveratrol inhibits the reaction [Methylcholanthrene results in increased expression of CDKN1B protein] (PMID 18022818)
- alpha-naphthoflavone inhibits the reaction [Methylcholanthrene results in increased expression of CYP1A1 mRNA] (PMID 14993811)
- Arsenic Trioxide inhibits the reaction [Methylcholanthrene results in increased expression of and results in increased activity of CYP1A1 protein] (PMID 12490585)
- Arsenic Trioxide inhibits the reaction [Methylcholanthrene results in increased expression of CYP1A1 mRNA] (PMID 12490585)
- [Celsior co-treated with Methylcholanthrene] results in increased expression of CYP1A1 mRNA (PMID 15448115)
- [Dexamethasone co-treated with Mifepristone] promotes the reaction [Methylcholanthrene results in increased activity of CYP1A1 protein] (PMID 19022236)
- Dexamethasone inhibits the reaction [Methylcholanthrene results in increased activity of CYP1A1 protein] (PMID 19022236, 24091107)
- Dexamethasone inhibits the reaction [Methylcholanthrene results in increased expression of CYP1A1 mRNA] (PMID 24091107)
- Dexamethasone inhibits the reaction [Methylcholanthrene results in increased expression of CYP1A1 protein] (PMID 15620718)
- Dexamethasone promotes the reaction [Methylcholanthrene results in increased expression of CYP1A1 mRNA] (PMID 19022236)
- Glyburide inhibits the reaction [Methylcholanthrene results in increased expression of CYP1A1 mRNA] (PMID 10799337)
- [Methylcholanthrene co-treated with Oxygen deficiency] results in increased expression of CYP1A1 mRNA (PMID 33811995)
- [Methylcholanthrene co-treated with Rifampin co-treated with Phenobarbital] results in increased expression of CYP1A1 mRNA (PMID 24999631)
- Methylcholanthrene promotes the reaction [ESR1 protein binds to CYP1A1 promoter] (PMID 16489053)
- Methylcholanthrene promotes the reaction [Methylcholanthrene results in increased expression of CYP1A1 mRNA] (PMID 20348232)
- Methylcholanthrene promotes the reaction [Nicardipine results in increased activity of and results in increased expression of CYP1A1 protein] (PMID 20067464)
- Methylcholanthrene promotes the reaction [Nicardipine results in increased expression of CYP1A1 mRNA] (PMID 20067464)
- Methylcholanthrene promotes the reaction [pirinixic acid results in increased activity of CYP1A1 protein] (PMID 16137816)
- Methylcholanthrene promotes the reaction [pirinixic acid results in increased expression of CYP1A1 mRNA] (PMID 16137816)
- Methylcholanthrene results in increased expression of and results in increased activity of CYP1A1 protein (PMID 11502733)
- Nicardipine promotes the reaction [Methylcholanthrene results in increased activity of and results in increased expression of CYP1A1 protein] (PMID 20067464)
- Nicardipine promotes the reaction [Methylcholanthrene results in increased expression of CYP1A1 mRNA] (PMID 20067464)
- [NR3C1 protein co-treated with Dexamethasone] inhibits the reaction [Methylcholanthrene results in increased expression of CYP1A1 mRNA] (PMID 24091107)
- Oxygen deficiency affects the reaction [Methylcholanthrene results in increased expression of CYP1A1 mRNA] (PMID 33811995)
- [pirinixic acid co-treated with Methylcholanthrene] results in increased activity of CYP1A1 protein (PMID 16137816)
- [pirinixic acid co-treated with Methylcholanthrene] results in increased expression of CYP1A1 mRNA (PMID 16137816)
- SPTLC1 protein inhibits the reaction [Methylcholanthrene results in increased expression of CYP1A1 mRNA] (PMID 16968971)
- SPTLC1 protein mutant form inhibits the reaction [Methylcholanthrene results in increased expression of CYP1A1 mRNA] (PMID 16968971)
- tyrphostin AG 1024 inhibits the reaction [Methylcholanthrene results in increased expression of CYP1A1 mRNA] (PMID 35149128)
- tyrphostin AG 1024 inhibits the reaction [Methylcholanthrene results in increased expression of CYP1A1 protein] (PMID 35149128)
- [Celsior co-treated with Methylcholanthrene] results in increased expression of CYP1A2 mRNA (PMID 15448115)
- Dehydroepiandrosterone inhibits the reaction [Methylcholanthrene results in increased expression of CYP1A2 mRNA] (PMID 23603339)
- [Dexamethasone co-treated with Mifepristone] promotes the reaction [Methylcholanthrene results in increased activity of CYP1A2 protein] (PMID 19022236)
- Dexamethasone inhibits the reaction [Methylcholanthrene results in increased activity of CYP1A2 protein] (PMID 19022236)
- Dexamethasone promotes the reaction [Methylcholanthrene results in increased expression of CYP1A2 mRNA] (PMID 19022236)
- Methylcholanthrene inhibits the reaction [Tetrachlorodibenzodioxin results in increased activity of CYP1A2 protein] (PMID 18493746)
- Methylcholanthrene promotes the reaction [Nicardipine results in increased expression of CYP1A2 mRNA] (PMID 20067464)
- Mifepristone inhibits the reaction [Dexamethasone promotes the reaction [Methylcholanthrene results in increased expression of CYP1A2 mRNA]] (PMID 19022236)
- Nicardipine promotes the reaction [Methylcholanthrene results in increased expression of CYP1A2 mRNA] (PMID 20067464)
- Oxygen deficiency inhibits the reaction [Methylcholanthrene results in increased expression of CYP1A2 mRNA] (PMID 33811995)
- Methylcholanthrene promotes the reaction [Methylcholanthrene results in increased expression of CYP1B1 mRNA] (PMID 20348232)
- Methylcholanthrene promotes the reaction [Nicardipine results in increased expression of CYP1B1 mRNA] (PMID 20067464)
- Methylcholanthrene results in increased expression of and results in increased activity of CYP1B1 protein (PMID 11502733)
- Nicardipine promotes the reaction [Methylcholanthrene results in increased expression of CYP1B1 mRNA] (PMID 20067464)
- Methylcholanthrene promotes the reaction [Calcitriol results in increased expression of CYP24A1 mRNA] (PMID 19244278)
- [Methylcholanthrene co-treated with Rifampin co-treated with Phenobarbital] results in increased expression of CYP3A4 mRNA (PMID 24999631)
- Methylcholanthrene results in decreased expression of and results in decreased activity of CYP3A4 protein (PMID 23846873)
- Fulvestrant inhibits the reaction [Methylcholanthrene results in increased expression of ESR1 mRNA] (PMID 16489053)
- Methylcholanthrene binds to and results in increased activity of ESR1 protein (PMID 16972788)
- Methylcholanthrene promotes the reaction [Methylcholanthrene results in increased expression of FOXN4 mRNA] (PMID 20348232)
- alpha-naphthoflavone inhibits the reaction [Methylcholanthrene results in increased expression of IL1B mRNA] (PMID 14993811)
- [Methylcholanthrene co-treated with TNF protein] results in increased expression of IL6 mRNA (PMID 23396138)
- Methylcholanthrene promotes the reaction [Glucose results in increased secretion of INS protein alternative form] (PMID 31776611)
- Methylcholanthrene results in increased methylation of and results in decreased expression of KCNJ15 mRNA (PMID 39725264)
- Methylcholanthrene results in increased methylation of and results in decreased expression of KCNJ15 protein (PMID 39725264)
- Methylcholanthrene results in increased phosphorylation of and results in increased activity of MAPK8 protein (PMID 16619036)
- Dexamethasone promotes the reaction [Methylcholanthrene results in increased expression of MT2A mRNA] (PMID 23994556)
- Methylcholanthrene promotes the reaction [Dexamethasone results in increased expression of MT2A mRNA] (PMID 23994556)
- NR3C1 protein affects the reaction [Dexamethasone promotes the reaction [Methylcholanthrene results in increased expression of MT2A mRNA]] (PMID 23994556)
- NR3C1 protein affects the reaction [Methylcholanthrene promotes the reaction [Dexamethasone results in increased expression of MT2A mRNA]] (PMID 23994556)
- NR3C1 protein affects the reaction [Methylcholanthrene results in increased expression of MT2A mRNA] (PMID 23994556)
- [NR3C1 protein co-treated with Dexamethasone] results in decreased susceptibility to Methylcholanthrene (PMID 24091107)
- 7-ketocholesterol inhibits the reaction [Methylcholanthrene results in increased expression of PON1 mRNA] (PMID 15169886)
- alpha-naphthoflavone inhibits the reaction [Methylcholanthrene results in decreased phosphorylation of PTK2 protein] (PMID 16359657)
- Methylcholanthrene promotes the reaction [Methylcholanthrene results in increased expression of SORL1 mRNA] (PMID 20348232)
- SPTLC1 protein mutant form results in decreased susceptibility to Methylcholanthrene (PMID 16968971)
- SPTLC1 protein results in decreased susceptibility to Methylcholanthrene (PMID 16968971)
- [Methylcholanthrene co-treated with Oxygen deficiency] results in decreased expression of SULT1A1 mRNA (PMID 33811995)
- Oxygen deficiency inhibits the reaction [Methylcholanthrene results in increased expression of UGT1A1 mRNA] (PMID 33811995)
- [Methylcholanthrene co-treated with Oxygen deficiency] results in decreased expression of UGT1A6 mRNA (PMID 33811995)
- Oxygen deficiency inhibits the reaction [Methylcholanthrene results in increased expression of UGT1A6 mRNA] (PMID 33811995)

Effects on cell and tissue processes:
- Methylcholanthrene results in increased positive regulation of oxidoreductase activity, in Hep G2 Cells (PMID 33811995)
- Oxygen deficiency inhibits the reaction [Methylcholanthrene results in increased positive regulation of oxidoreductase activity], in Hep G2 Cells (PMID 33811995)
- Methylcholanthrene results in increased xenobiotic catabolic process, in Hepatocytes, Spheroids, Cellular (PMID 27917125)
- [Methylcholanthrene results in increased xenobiotic catabolic process] which results in increased chemical synthesis of 1,7-dimethylxanthine, in Hepatocytes, Spheroids, Cellular (PMID 27917125)
- [Methylcholanthrene results in increased xenobiotic catabolic process] which results in increased metabolism of Caffeine, in Hepatocytes, Spheroids, Cellular (PMID 27917125)
- Methylcholanthrene results in increased xenobiotic metabolic process, in Hepatocytes, Cell Line, Tumor (PMID 18347083)
- [Methylcholanthrene results in increased xenobiotic metabolic process] which results in increased chemical synthesis of Acetaminophen, in Hepatocytes, Cell Line, Tumor (PMID 18347083)
- [Methylcholanthrene results in increased xenobiotic metabolic process] which results in increased metabolism of Phenacetin, in Hepatocytes, Cell Line, Tumor (PMID 18347083)
